RPL26 (ribosomal protein L26)
Signalling relations curated in SPIKE. Organism: Homo sapiens.

Member of: Ribosomal proteins (family); 60S ribosomal complex (complex)
Interacts with: CNBP (Y2H) [PMID 17145710]; PSTPIP1 (Y2H) [PMID 17145710, 17353931]; DDX56 (IP) [PMID 17353931]; HNRNPR (IP) [PMID 16169070]; FTSJ1 (Y2H) [PMID 17145710]; GRB2 (Y2H) [PMID 17145710]; MAGEB2 (Y2H) [PMID 17145710, 17353931]; EIF1B (Y2H) [PMID 17145710]; RTCA (Y2H) [PMID 17145710]